CEP78: pathway-derived functional interactions
Reactome functional interaction network. Organism: Homo sapiens.

- CEP78 acts on [catalysis] RAB8A.
- CEP78 is acted on by [activation] SEPTIN2.
- CEP78 is acted on by [catalysis, same complex, shared input] PLK1.
- CEP78 is functionally linked, without direction, to [same complex, shared input] AHI1, AJUBA, B9D1, B9D2, BORA, C2CD3, CC2D2A, CEP164, CEP83, CEP89, FBF1, HMMR, MARK4, MKS1, MZT1, MZT2A, MZT2B, NEDD1, NME7, NPHP1, NPHP4, NUMA1, RAB11A, RAB3IP, RPGRIP1L, SCLT1, TCTN1, TCTN2, TCTN3, TMEM216, TMEM67, TPX2, TTBK2, TUBG1, TUBG2, TUBGCP2, TUBGCP3, TUBGCP4, TUBGCP5, TUBGCP6.
- CEP78 is functionally linked, without direction, to [same complex] ACTR1A, AKAP9, ALMS1, AURKA, CCP110, CDK1, CDK5RAP2, CEP131, CEP135, CEP152, CEP162, CEP192, CEP250, CEP290, CEP41, CEP43, CEP57, CEP63, CEP70, CEP72, CEP76, CEP97, CETN2, CKAP5, CLASP1, CNTRL, CPAP, CSNK1D, CSNK1E, DCTN1, DCTN2, DCTN3, DYNC1H1, DYNC1I2, DYNLL1, HAUS1, HAUS2, HAUS3, HAUS4, HAUS5, HAUS6, HAUS7, HAUS8, HSP90AA1, IQCB1, KIF24, MAPRE1, NDE1, NEK2, NINL, ODF2, OFD1, PAFAH1B1, PCM1, PCNT, PLK4, PPP2R1A, PRKACA, PRKAR2B, SDCCAG8, SFI1, SSNA1, TUBA1A, TUBA4A, TUBB, TUBB4A, TUBB4B, YWHAE, YWHAG.